Organism: Homo sapiens

Ligands in cell-cell communication lists:
ADM (Pro-adrenomedullin): listed by CellTalkDB, Cellinker (via LIANA), EMBRACE (via LIANA), HPMR (via LIANA), LIANA consensus, LRdb, NicheNet v1, NicheNet v2, OmniPath ligrecextra, Ramilowski 2015, iTALK; literature supported; stimulation; PMID 7592696

Receptor: GPR182